MNXR156279: CDP-ethanolamine: diacylglycerol ethanolamine phosphotransferase (18:0/16:1(9Z))

Reaction: 1,2-Diacyl-sn-glycerol(18:0/16:1(9Z)) (MNXM1091534) + CDP-ethanolamine (MNXM1103456) = Phosphatidylethanolamine(18:0/16:1(9Z)) (MNXM1093868) + CMP (MNXM1103302)
Not balanced or not checked.

The same reaction in each source database:
- BiGG ETHAPT_STC_HDE_c (CDP-ethanolamine: diacylglycerol ethanolamine phosphotransferase (18:0/16:1(9Z))): CMP C9H12N3O8P + H+ + Phosphatidylethanolamine(18:0/16:1(9Z)) = CDPethanolamine C11H19N4O11P2 + 1,2-Diacyl-sn-glycerol(18:0/16:1(9Z))
